Variant: ALG6 deficiency
KEGG variant 29929v1, Homo sapiens
Type: Loss of function
Gene: ALG6  dolichyl pyrophosphate Man9GlcNAc2 alpha-1,3-glucosyltransferase

[Variations]
mutations; OmimVar: 604566

[Networks]
N-Glycan biosynthesis (nt06015)

[Diseases]
Congenital disorders of glycosylation type I (H00118)

[References]
Imbach T et al. A mutation in the human ortholog of the Saccharomyces cerevisiae ALG6 gene causes carbohydrate-deficient glycoprotein syndrome type-Ic. Proc Natl Acad Sci U S A 96:6982-7 (1999) PMID:10359825
